Organism: Bacillus subtilis subsp. subtilis str. 168
Source: Abasy Atlas

Repressed targets (6):
- gbsB (BSU31050), alcohol dehydrogenase: weak evidence
- gbsA (BSU31060), betaine aldehyde dehydrogenase: weak evidence
- opuBA (BSU33730), choline transport ATP-binding protein OpuBA: weak evidence
- opuBC (BSU33710), choline-binding protein: weak evidence
- opuBB (BSU33720), choline transport system permease protein OpuBB: weak evidence
- opuBD (BSU33700), choline transport system permease protein OpuBD: weak evidence

Regulon: gbsR regulon
Regulator gene: BSU31070, transcriptional repressor for gbsAB
